Relations of Homo sapiens MACC1 in PhosphoSitePlus, through Pathway Commons

MACC1 has its phosphorylation controlled by MAP2K1 [PMID 34247190].